Staphylococcus aureus N315 (BioModels MODEL2007150001): Clavulanic acid biosynthesis
Organism: Staphylococcus aureus
1 reaction.
The model assigns no subsystems; reactions are grouped by the KEGG pathway of their KEGG reaction, so a group may be only a fragment of its pathway.

1. rxn03762 (R05465), EC 2.5.1.66
   D-Glyceraldehyde 3-phosphate + L-Arginine <-> L-N2-(2-Carboxyethyl)arginine + Orthophosphate  (cytosol)